Reaction: 4 PMF [side 1] + 4 Ferricytochrome c6 [side 1] + 2 H2O [side 2] = 4 PMF [side 2] + 4 Ferrocytochrome c6 [side 1] + O2 [side 2]
Not balanced or not checked. Transport between compartments.
Compounds:
- PMF (MNXM01; mnx:PMF), H, charge 1, SMILES [H+]
- Ferricytochrome c6 (MNXM146389; biggM:ficytc6)
- H2O (WATER; mnx:WATER), H2O, charge 0, SMILES [H]O[H]
- Ferrocytochrome c6 (MNXM146395; biggM:focytc6)
- O2 (MNXM735438; chebi:15379), O2, charge 0, SMILES O=O

The same reaction in each source database:
- BiGG: H2O H2O [cytosol] + 2 H+ [periplasm] + 2 Ferricytochrome c6 [periplasm] = 4 H+ [cytosol] + 0.5 O2 O2 [cytosol] + 2 Ferrocytochrome c6 [periplasm]

Names: Cytochrome c oxidase, synechocystis (2 protons)

Source identifiers: BiGG CYO1bpp_syn_1
MetaNetX MNXR155411
